MNXR198610: L-isoleucine:2-oxoglutarate aminotransferase

Reaction: (S)-3-methyl-2-oxopentanoate + L-glutamate = 2-oxoglutarate + L-isoleucine
Mass and charge balanced.
Compounds:
- (S)-3-methyl-2-oxopentanoate (MNXM1363845; chebi:35146), C6H9O3, charge -1, SMILES CC[C@H](C)C(=O)C(=O)[O-]
- L-glutamate (MNXM741173; chebi:29985), C5H8NO4, charge -1, SMILES [NH3+][C@@H](CCC(=O)[O-])C(=O)[O-]
- 2-oxoglutarate (MNXM1368744; chebi:16810), C5H4O5, charge -2, SMILES O=C([O-])CCC(=O)C(=O)[O-]
- L-isoleucine (MNXM728337; chebi:58045), C6H13NO2, charge 0, SMILES CC[C@H](C)[C@H]([NH3+])C(=O)[O-]
EC numbers: 2.6.1.42 (branched-chain-amino-acid transaminase)

The same reaction in each source database:
- KEGG R02199 (L-isoleucine:2-oxoglutarate aminotransferase): L-Isoleucine + 2-Oxoglutarate <=> (S)-3-Methyl-2-oxopentanoic acid + L-Glutamate
- MetaCyc BRANCHED-CHAINAMINOTRANSFERILEU-RXN: L-isoleucine + 2-oxoglutarate <=> L-glutamate + (3S)-3-methyl-2-oxopentanoate
- Rhea 24801: L-isoleucine + 2-oxoglutarate = (S)-3-methyl-2-oxopentanoate + L-glutamate
- SABIO-RK 9086: L-Isoleucine + 2-Oxoglutarate = L-Glutamate + (S)-3-Methyl-2-oxopentanoate
- ModelSEED rxn01575 (L-Isoleucine:2-oxoglutarate aminotransferase; Branched-chain-amino-acid aminotransferase; Isoleucine transaminase; R02199; Transaminase B; isoleucine aminotransferase; isoleucine transaminase; isoleucinetransaminase): 2-Oxoglutarate + L-Isoleucine = L-Glutamate + 3MOP
- ModelSEED rxn19240 (Isoleucine transaminase; BRANCHED-CHAINAMINOTRANSFERILEU-RXN.m; Branched-chain-amino-acid aminotransferase; L-Isoleucine:2-oxoglutarate aminotransferase; Transaminase B; isoleucine aminotransferase; isoleucine transaminase; isoleucinetransaminase): 2-Oxoglutarate + L-Isoleucine = L-Glutamate + 3MOP
- ModelSEED rxn27737 (Isoleucine transaminase; BRANCHED-CHAINAMINOTRANSFERILEU-RXN.d; Branched-chain-amino-acid aminotransferase; L-Isoleucine:2-oxoglutarate aminotransferase; Transaminase B; isoleucine aminotransferase; isoleucine transaminase; isoleucinetransaminase): 2-Oxoglutarate + L-Isoleucine = L-Glutamate + 3MOP
- ModelSEED rxn38053 (Isoleucine transaminase; BRANCHED-CHAINAMINOTRANSFERILEU-RXN.e; Branched-chain-amino-acid aminotransferase; L-Isoleucine:2-oxoglutarate aminotransferase; Transaminase B; isoleucine aminotransferase; isoleucine transaminase; isoleucinetransaminase): 2-Oxoglutarate + L-Isoleucine = L-Glutamate + 3MOP
- VMH ILETA: 2-Oxoglutarate + L-isoleucine => L-glutamate + 3-methyl-2-oxopentanoate
- VMH ILETAm: 2-Oxoglutarate + L-isoleucine => L-glutamate + 3-methyl-2-oxopentanoate
